Equation: scopoletin + UDP-alpha-D-glucose = scopolin + UDP + H(+)
Left side:
- scopoletin: CHEBI:17488; formula C10H8O4, charge 0; SMILES COc1cc2ccc(=O)oc2cc1O
- UDP-alpha-D-glucose [UDP-α-D-glucose(2−)]: CHEBI:58885; formula C15H22N2O17P2, charge -2; SMILES O=c1ccn([C@@H]2O[C@H](COP(=O)([O-])OP(=O)([O-])O[C@H]3O[C@H](CO)[C@@H](O)[C@H](O)[C@H]3O)[C@@H](O)[C@H]2O)c(=O)[nH]1
Right side:
- scopolin: CHEBI:16065; formula C16H18O9, charge 0; SMILES COc1cc2ccc(=O)oc2cc1O[C@@H]1O[C@H](CO)[C@@H](O)[C@H](O)[C@H]1O
- UDP [UDP(3−)]: CHEBI:58223; formula C9H11N2O12P2, charge -3; SMILES O=c1ccn([C@@H]2O[C@H](COP(=O)([O-])OP(=O)([O-])[O-])[C@@H](O)[C@H]2O)c(=O)[nH]1
- H(+) [hydron]: CHEBI:15378; formula H, charge 1; SMILES [H+]
Reaction SMILES (left to right): COC1=C(O)/C=C2/OC(=O)C=C/C2=C\1.O=C1C=CN([C@@H]2O[C@H](COP(=O)([O-])OP(=O)([O-])O[C@H]3O[C@H](CO)[C@@H](O)[C@H](O)[C@H]3O)[C@@H](O)[C@H]2O)C(=O)N1>>COC1=C/C2=C(\C=C/1O[C@@H]1O[C@H](CO)[C@@H](O)[C@H](O)[C@H]1O)OC(=O)C=C2.O=C1C=CN([C@@H]2O[C@H](COP(=O)([O-])OP(=O)([O-])[O-])[C@@H](O)[C@H]2O)C(=O)N1.[H+]
Status: approved, chemically balanced.

Enzymes curated in Swiss-Prot (1 proteins, 1 organisms):
- Nicotiana tabacum (Common tobacco): TOGT1 (Q9AT54; experimental; PMID:9824316)

Literature: PMID:16662301, PMID:9824316

Enzyme classification: EC 2.4.1.128, scopoletin glucosyltransferase
Gene Ontology function: GO:0050275 scopoletin glucosyltransferase activity
Cross-references: MetaCyc SCOPOLETIN-GLUCOSYLTRANSFERASE-RXN; KEGG R03594
Rhea entry RHEA:20453.
